Pathway: pyridoxal 5'-phosphate biosynthesis
Organism: Mycobacterium leprae (strain Br4923)

Class: Cofactor biosynthesis

Member: Pyridoxal 5'-phosphate synthase subunit PdxS, gene pdxS (MLBr00450), UniProt B8ZUG3, EC 4.3.3.6
  aldehydo-D-ribose 5-phosphate + D-glyceraldehyde 3-phosphate + L-glutamine = pyridoxal 5'-phosphate + L-glutamate + phosphate + 3 H2O + H(+) [RHEA:31507]
  Function: Catalyzes the formation of pyridoxal 5'-phosphate from ribose 5-phosphate (RBP), glyceraldehyde 3-phosphate (G3P) and ammonia. The ammonia is provided by the PdxT subunit. Can also use ribulose 5-phosphate and dihydroxyacetone phosphate as substrates, resulting from enzyme-catalyzed isomerization of RBP and G3P, respectively.
  Evidence for the pathway: by sequence model
